Proximal signaling pathways upon stimulation of immune receptors in B and T cells
Kinase inhibitors in the treatment of immune-mediated disease. Apostolos Kontzias, et al. F1000 Med Rep. 2012;4:5. PMC3297200, Figure 1

Type I and II cytokine receptors associate with Janus kinases (Jaks). Cytokine binding activates Jaks, which then phosphorylate cytokine receptors allowing STAT (signal transducer and activator of transcription) DNA-binding proteins to attach to receptors and become phosphorylated. STAT activation leads to their dimerization and translocation to the nucleus where they regulate gene expression. Targets along the signal transduction pathway, including specific kinase inhibitors, are shown (left). In B cells, antigen ligation leads to activation of three main protein tyrosine kinases (PTKs) — the Src-family kinases Lyn, Syk and the TEC-family kinase Btk. Syk phosphorylates adaptor protein BLNK and, along with Btk, activates PLC γ. Activation of PLC γ leads to the release of intracellular Ca2+ and activation of protein kinase C (PKC), which activate mitogen-activated protein kinases (MAPKs). The MAPK cascade activates transcription factors nuclear factor-κB (NF-κB) and nuclear factor of activated T cells (NFAT), allowing gene regulation (right). Abbreviations: BLNK: B cell linker protein; MAPK, mitogen-activated protein kinase; NFAT, nuclear factor of activated T cells; NF-κB, nuclear factor-κB; PLC γ, Phospholipase γ; PIP3K, phosphatidylinositol triphosphate kinase; PKC, protein kinase C; STAT, signal transducer and activator of transcription; Syk: Spleen tyrosine kinase; DAG, diacylglycerol; IP3, inositol 1,4,5-triphosphate.

Possible Homo sapiens genes, matched automatically to the figure's text: PRKCA, PRKCB, PRKCE, NFATC4, PRKD3, NFATC1, BLNK, NFATC3, NFAT5, PRKCG, NFATC2, PRKCD, PRKCI, PRKCQ, PRKCZ, PRKCH
